A glycan

[Properties]
  Mass: 342.3
  Composition: (Gal)1 (Glc)1

[Reactions]
  this glycan + H2O <=> D-Galactose + D-Glucose (R06091, EC 3.2.1.22)
  Manninotriose + H2O <=> D-Galactose + this glycan (R06096, EC 3.2.1.22)
  Raffinose + H2O <=> this glycan + D-Fructose (R06100, EC 3.2.1.26)

The glycan described above: Melibiose
KEGG glycan G01275
Also called: (Gal)1 (Glc)1

[Comment]
  Same as: C05402

[Cross-references]
  CCSD
  :
  15413
  23641
  28073
  32484
  32512
  33175
  34285
  34471
  35701
  36803
  38744
  38860
  38943
  41156
  41651
  41680
  41701
  42599
  44547
  45509
  45672
  46640
  46784
  49333
  49830
  50071
  50077
  50087
  50333
  50430
  50759
  GlyTouCan:
  G09165XB
  JCGGDB:
  JCGG-STR025314
